Text mining of the figure suggests these Homo sapiens genes: LMO2, OVGP1

Caption: The Arabidopsis flavonoid pathway for the synthesis of anthocyanins and oxidized tannins, or proanthocyanidins (PAs). The large brackets indicate the late biosynthetic genes (LBGs) directly regulated by the MBW complex: on the left is the anthocyanin-specific MBW complex; on the right is the PA-specific MBW complex. The small bracket on the right indicates the narrow subset of LBGs encoding the transport steps regulated by TTG2. Dashed lines indicate multiple steps. Depicted on the left is a wild-type seedling expressing purplish red anthocyanins in the hypocotyl and parts of the cotyledons early in Arabidopsis development. Depicted on the right are Arabidopsis wild-type dry seed showing the brownish orange PA pigments expressed in the seed coat.
Paper: Advances in the MYB–bHLH–WD Repeat (MBW) Pigment Regulatory Model: Addition of a WRKY Factor and Co-option of an Anthocyanin MYB for Betalain Regulation. Alan Lloyd, et al. Plant Cell Physiol. 2017 Sep;58(9):1431-1441. PMC5914458, F1
Pathway figure: The Arabidopsis flavonoid pathway for the synthesis of anthocyanins and oxidized tannins, or proanthocyanidins (PAs)
